Pathway figure: Effect and mechanisms of HDL‐induced platelet activation and thrombosis
Paper: High‐Density Lipoprotein: A Novel Target for Antirestenosis Therapy. Kai Yin, et al. Clin Transl Sci. 2014 Dec;7(6):500-511. PMC4268024, Figure 3
Possible Mus musculus genes, matched automatically to the figure's text: Paf, Src, gp

Caption: The effect and mechanisms of HDL‐induced platelet activation and thrombosis. HDL inhibits platelet activation by a variety of mechanisms (right). (1) HDL abolishes LDL or ox‐LDL‐mediated platelet activation via decreasing the expression of P‐selective receptor, ROS, and CD40 ligand (CD40L) signal. (2) After infusion of apoA‐I or apoA‐I mimetics, HDL decreases the level of thromboxane A2 (TXA2), prostacyclin H2 (PGH2), PGE2, and inhibits the activation of fibrinogen/GPIIa/IIIb signal pathway via SR‐B1‐dependent manner, which prevents the activation of platelet in hyperlipidemic mice. HDL can also act indirectly on platelet activation and regulating the function of endothelial cells (left). (1) HDL down‐regulates the release of PAF, VCAM‐1, and TXA2 via inhibition of the expression of acetyl‐CoA: lysoPAF acetyltransferase (lyso‐PAF) via SR‐B1 or S1P3‐dependent signaling pathway, such as Src or PI3K. (2) HDL up‐regulates endothelial cell PGI2 and NO production via SR‐B1, which can decrease platelet aggregation and activation.
